EC 3.4.21.26: prolyl oligopeptidase (BRENDA) (part 2 of 10)

Fan, W.; Tezuka, Y.; Ni, K.M.; Kadota, S. Prolyl endopeptidase inhibitors from the underground part of Rhodiola sachalinensis (2001), Chem. Pharm. Bull., 49, 396-401.
Organisms: Flavobacterium sp.
Inhibitors (-): 1,2,3,4,6-penta-O-galloyl-beta-D-glucose (IC50: 170 nM); 1,2,3,6-tetra-O-galloyl-beta-D-glucose (IC50: 25 nM); 3-O-galloylepigallocatechin-(4-8)-epigallocetechin 3-O-gallate (IC50: 440 nM); rhodionin (IC50: 0.022 mM); rhodiosin (IC50: 0.041 mM); rosiridin (IC50: 840 nM)
IC50: 0.000025 mM for 1,2,3,6-tetra-O-galloyl-beta-D-glucose (IC50: 25 nM); 0.00017 mM for 1,2,3,4,6-penta-O-galloyl-beta-D-glucose (IC50: 170 nM); 0.00044 mM for 3-O-galloylepigallocatechin-(4-8)-epigallocetechin 3-O-gallate (IC50: 440 nM); 0.00084 mM for rosiridin (IC50: 840 nM); 0.022 mM for rhodionin (IC50: 0.022 mM); 0.041 mM for rhodiosin (IC50: 0.041 mM)

Quinto, B.M.; Juliano, M.A.; Hirata, I.; Carmona, A.K.; Juliano, L.; Casarini, D.E. Characterization of a prolyl endopeptidase (kininase) from human urine using fluorogenic quenched substrates (2000), Int. J. Biochem. Cell Biol., 32, 1161-1172.
Organisms: Homo sapiens
Substrates and products: 2-aminobenzoyl-FFQ-(N-(2,4-dinitrophenyl)ethylenediamine) + H2O -> ?; 2-aminobenzoyl-FPQ-(N-(2,4-dinitrophenyl)ethylenediamine) + H2O -> 2-aminobenzoyl-FP + Q-(N-(2,4-dinitrophenyl)ethylenediamine); 2-aminobenzoyl-FSQ-(N-(2,4-dinitrophenyl)ethylenediamine) + H2O -> ?; 2-aminobenzoyl-RPPGFQ-(N-(2,4-dinitrophenyl)ethylenediamine) + H2O -> ?; 2-aminobenzoyl-RPPGFSPFRQ-(N-(2,4-dinitrophenyl)ethylenediamine) + H2O -> 2-aminobenzoyl-RPP + GFSPFRQ-(N-(2,4-dinitrophenyl)ethylenediamine); 2-aminobenzoyl-SPFRQ-(N-(2,4-dinitrophenyl)ethylenediamine) + H2O -> ?; Lys-Arg-Pro-Pro-Gly-Phe-Ser-Pro-Phe-Arg + H2O -> Lys-Arg-Pro-Pro + Gly-Phe-Ser-Pro-Phe-Arg (as active as potentiator B); Met-Lys-Arg-Pro-Pro-Gly-Phe-Ser-Pro-Phe-Arg + H2O -> Met-Lys-Arg-Pro-Pro + Gly-Phe-Ser-Pro-Phe-Arg (as active as potentiator B); no activity with Arg-Pro-Lys-Pro-Gln-Gln-Phe-Phe-Gly-Leu-Met-NH2, pGlu-Leu-Tyr-Glu-Asn-Lys-Pro-Arg-Arg-Pro-Tyr and pGly-His-Trp-Ser-tyr-Gly-leu-Arg-Pro-Gly-NH2; pGlu-Gly-Leu-Pro-Pro-Arg-Pro + H2O -> pGlu-Gly-Leu-Pro-Pro + Arg-Pro (i.e. potentiator B); pGlu-Gly-Leu-Pro-Pro-Gly-Pro + H2O -> pGlu-Gly-Leu-Pro-Pro + Gly-Pro (i.e. potentiator C, as active as potentiator B); RPPGFSPFR + H2O -> ? (i.e. bradykinin, 90% of the activity with potentiator B, i.e. pGlu-Gly-Leu-Pro-Pro-Arg-Pro); RPPGFSPFR-amide + H2O -> RPP + GFSPFR-amide (i.e. bradykinin, 70% of the activity with potentiator B, i.e. pGlu-Gly-Leu-Pro-Pro-Arg-Pro)
Inhibitors (-): 2-mercaptoethanol; benzyloxycarbonyl-Pro-prolinal; Co2+; dithiothreitol; EDTA; Hg2+; resistant to: PMSF, thyorphan, E64 and phosphoramidon; o-phenanthroline; p-hydroxymercuribenzoate; PCMB; Zn2+
KM: 0.00065 mM for 2-aminobenzoyl-FPQ-(N-(2,4-dinitrophenyl)ethylenediamine) (pH 8.0, 37°C); 0.00074 mM for 2-aminobenzoyl-RPPGFSPFRQ-(N-(2,4-dinitrophenyl)ethylenediamine) (pH 8.0, 37°C)
Source tissue: urine
pH optimum: 6.5 (reaction with 2-aminobenzoyl-FPQ-(N-(2,4-dinitrophenyl)ethylenediamine), and a second lower optimum at pH 8.0); 8 (reaction with bradykinin. And a second higher optimum at pH 6.5, reaction with 2-aminobenzoyl-FPQ-(N-(2,4-dinitrophenyl)ethylenediamine)); 9 (reaction with 2-aminobenzoyl-RPPGFSPFRQ-(N-(2,4-dinitrophenyl)ethylenediamine))
pH range: 7-9 (pH 7.0: about 55% of maximal activity, pH 9.0: about 30% of maximal activity, reaction with bradykinin); 8.5-10 (pH 8.5: about 40% of maximal activity, pH 10.0: about 80% of maximal activity, reaction with 2-aminobenzoyl-BKQRPPGFSPFRQ-(N-(2,4-dinitrophenyl)ethylenediamine))
Names used: PE

Fülöp, V.; Szeltner, Z.; Renner, V.; Polgar, L. Structures of prolyl oligopeptidase substrate/inhibitor complexes. Use of inhibitor binding for titration of the catalytic histidine residue (2001), J. Biol. Chem., 276, 1262-1266.
Organisms: Sus scrofa
Protein: PREP (P23687)
Substrates and products: 2-aminobenzoyl-Gly-Phe-Gly-Pro-Phe-Gly-Phe(NO2)-Ala-NH2 + H2O -> 2-aminobenzoyl-Gly-Phe-Gly-Pro + Phe-Gly-Phe(NO2)-Ala-NH2 (the enzyme binds no more than six residues, P4-P2' even from a longer substrate)
Inhibitors (-): benzyloxycarbonyl-Gly-Pro-beta-naphthylamide
Source tissue: brain
Variants: S554A (inactive mutant enzyme)
pH optimum: 8
pH range: 6.5-9 (about 50% of maximal activity at pH 6.5 and at pH 9.0)
Crystal structure: S554A mutant enzyme cocrystallized with 2-aminobenzoyl-Gly-Phe-Gly-Pro-Phe-Gly-Phe(NO2)-Ala-NH2 or benzyloxycarbonyl-Gly-Pro-beta-naphthylamide

Szeltner, Z.; Rea, D.; Renner, V.; Fulop, V.; Polgar, L. Electrostatic effects and binding determinants in the catalysis of prolyl oligopeptidase. Site specific mutagenesis at the oxyanion binding site (2002), J. Biol. Chem., 277, 42613-42622.
Organisms: Sus scrofa
Protein: PREP (P23687)
Substrates and products: 2-aminobenzoyl-Gly-Phe-Gly-Pro-Phe-Gly-Phe(NO2)-Ala-NH2 + H2O -> 2-aminobenzoyl-Gly-Phe-Gly-Pro + Phe-Gly-Phe(NO2)-Ala-NH2; benzyloxycarbonyl-Gly-Pro-beta-naphthylamide + H2O -> benzyloxycarbonyl-Gly-Pro + beta-naphthylamine
Source tissue: brain
Variants: Y473F (catalysis by the wild-type enzyme exhibits positive activation entropy. In contrast the activation entropy for the mutant enzyme is negative)
Crystal structure: wild-type enzyme, mutant enzyme Y473F, mutant enzyme Y473F + benzyloxcarbonyl-Pro-prolinal and mutant enzyme S554A + succinyl-Gly-Pro-OH

Szeltner, Z.; Rea, D.; Juhasz, T.; Renner, V.; Mucsi, Z.; Orosz, G.; Fulop, V.; Polgar, L. Substrate-dependent competency of the catalytic triad of prolyl oligopeptidase (2002), J. Biol. Chem., 277, 44597-44605.
Organisms: Sus scrofa
Protein: PREP (P23687)
Substrates and products: 2-aminobenzoyl-Gly-Phe-Gly-Pro-Phe-Gly-Phe(NO2)-Ala-NH2 + H2O -> 2-aminobenzoyl-Gly-Phe-Gly-Pro + Phe-Gly-Phe(NO2)-Ala-NH2; benzyloxycarbonyl-Gly-Pro-beta-naphthylamide + H2O -> benzyloxycarbonyl-Gly-Pro + 2-naphthylamine; benzyloxycarbonyl-Gly-Pro-p-nitrophenol + H2O -> benzyloxycarbonyl-Gly-Pro + p-nitrophenol; benzyloxycarbonyl-Gly-Pro-SBzl + H2O -> benzyloxycarbonyl-Gly-Pro + phenyl-methanethiol
Inhibitors (-): benzyloxycarbonyl-Gly-Pro-CH2Cl
KM: 0.000025 mM for benzyloxycarbonyl-Gly-Pro-p-nitrophenol (pH 7.0, mutant enzyme D641A); 0.000028 mM for benzyloxycarbonyl-Gly-Pro-p-nitrophenol (pH 7.0, mutant enzyme D641N); 0.00152 mM for benzyloxycarbonyl-Gly-Pro-SBzl (pH 7.0, mutant enzyme D641N); 0.00159 mM for benzyloxycarbonyl-Gly-Pro-SBzl (pH 7.0, mutant enzymeD641A); 0.00205 mM for 2-aminobenzoyl-Gly-Phe-Gly-Pro-Phe-Gly-Phe(NO2)-Ala-NH2 (pH 8.0, wild-type enzyme); 0.0054 mM for benzyloxycarbonyl-Gly-Pro-beta-naphthylamide (pH 7.0, mutant enzyme D641A); 0.0059 mM for benzyloxycarbonyl-Gly-Pro-beta-naphthylamide (pH 7.0, wild-type enzyme); 0.0135 mM for benzyloxycarbonyl-Gly-Pro-beta-naphthylamide (pH 7.0, mutant enzyme D641N); 0.016 mM for benzyloxycarbonyl-Gly-Pro-SBzl (pH 7.0, wild-type enzyme); 0.0192 mM for benzyloxycarbonyl-Gly-Pro-p-nitrophenyl ester (pH 7.0, wild-type enzyme)
kcat: 0.0151 s-1 for benzyloxycarbonyl-Gly-Pro-beta-naphthylamide (pH 7.0, mutant enzyme D641N); 0.021 s-1 for benzyloxycarbonyl-Gly-Pro-p-nitrophenol (pH 7.0, mutant enzyme D641N); 0.028 s-1 for benzyloxycarbonyl-Gly-Pro-SBzl (pH 7.0, mutante enzyme D641N); 0.031 s-1 for benzyloxycarbonyl-Gly-Pro-p-nitrophenol (pH 7.0, mutant enzyme D641A); 0.0657 s-1 for benzyloxycarbonyl-Gly-Pro-beta-naphthylamide (pH 7.0, mutant enzyme D641A); 0.099 s-1 for benzyloxycarbonyl-Gly-Pro-SBzl (pH 7.0, mutant enzymeD641A); 3-6 s-1 for benzyloxycarbonyl-Gly-Pro-p-nitrophenol (pH 7.0, wild-type enzyme); 3.3 s-1 for 2-aminobenzoyl-Gly-Phe-Gly-Pro-Phe-Gly-Phe(NO2)-Ala-NH2 (pH 8.0, wild-type enzyme); 5.38 s-1 for 2-aminobenzoyl-Gly-Phe-Gly-Pro-Phe-Gly-Phe(NO2)-Ala-NH2 (pH 8.0, wild-type enzyme); 32.5 s-1 for benzyloxycarbonyl-Gly-Pro-beta-naphthylamide (pH 7.0, wild-type enzyme); 108 s-1 for benzyloxycarbonyl-Gly-Pro-SBzl (pH 7.0, wild-type enzyme)
Source tissue: brain
Variants: D641A (the ratio of turnover number to Km-value for the substrate benzyloxycarbonyl-Gly-Pro-beta-naphthylamide is 0.2% of the wild-type ratio. The ratio of turnover number to Km-value for the substrate 2-aminobenzoyl-Gly-Phe-Gly-Pro-Phe-Gly-Phe(NO2)-Ala-NH2 is 1.8fold higher than the wild-type ratio. The ratio of turnover number to Km-value for the substrate benzyloxycarbonyl-Gly-Pro-p-nitrophenol is 66% of the wild-type ratio. The ratio of turnover number to Km-value for the substrate benzyloxycarbonyl-Gly-Pro-SBzl is 0.92% of the wild-type ratio); D641N (the ratio of turnover number to Km-value for the substrate benzyloxycarbonyl-Gly-Pro-beta-naphthylamide is 0.02% of the wild-type ratio. The ratio of turnover number to Km-value for the substrate 2-aminobenzoyl-Gly-Phe-Gly-Pro-Phe-Gly-Phe(NO2)-Ala-NH2 is 1.4fold higher than the wild-type ratio. The ratio of turnover number to Km-value for the substrate benzyloxycarbonyl-Gly-Pro-p-nitrophenol is 40% of the wild-type ratio. The ratio of turnover number to Km-value for the substrate benzyloxycarbonyl-Gly-Pro-SBzl is 0.27% of the wild-type ratio)
Crystal structure: D641A and D641N mutants are cocrystallized in presence of substrate benzyloxycarbonyl-Gly-Pro-4-nitroanilide

Szeltner, Z.; Rea, D.; Renner, V.; Juliano, L.; Fulop, V.; Polgar, L. Electrostatic environment at the active site of prolyl oligopeptidase is highly influential during substrate binding (2003), J. Biol. Chem., 278, 48786-48793.
Organisms: Sus scrofa
Protein: PREP (P23687)
Substrates and products: 2-aminobenzoyl-Glu-Gly-Phe-Ser-Pro-Phe(NO2)-Arg-Ala + H2O -> 2-aminobenzoyl-Glu-Gly-Phe-Ser-Pro + Phe(NO2)-Arg-Ala; 2-aminobenzoyl-Glu-Phe-Ser-Pro-Phe(NO2)-Arg-Ala + H2O -> 2-aminobenzoyl-Glu-Phe-Ser-Pro + Phe(NO2)-Arg-Ala; 2-aminobenzoyl-Gly-Glu-Ser-Pro-Phe(NO2)-Arg-Ala + H2O -> 2-aminobenzoyl-Gly-Glu-Ser-Pro + Phe(NO2)-Arg-Ala; 2-aminobenzoyl-Gly-Phe-Arg-Pro-Phe(NO2)-Arg-Ala + H2O -> 2-aminobenzoyl-Gly-Phe-Arg-Pro + Phe(NO2)-Arg-Ala; 2-aminobenzoyl-Gly-Phe-Glu-Pro-Phe(NO2)-Arg-Ala + H2O -> 2-aminobenzoyl-Gly-Phe-Glu-Pro + Phe(NO2)-Arg-Ala; benzyloxycarbonyl-Gly-Pro-beta-naphthylamide + H2O -> benzyloxycarbonyl-Gly-Pro + beta-naphthylamine
KM: 0.4 mM for 2-aminobenzoyl-Gly-Phe-Arg-Pro-Phe(NO2)-Arg-Ala; 1.32 mM for 2-aminobenzoyl-Glu-Phe-Ser-Pro-Phe(NO2)-Arg-Ala; 1.54 mM for 2-aminobenzoyl-Gly-Phe-Glu-Pro-Phe(NO2)-Arg-Ala; 3.7 mM for 2-aminobenzoyl-Glu-Gly-Phe-Ser-Pro-Phe(NO2)-Arg-Ala; 6.3 mM for 2-aminobenzoyl-Gly-Glu-Ser-Pro-Phe(NO2)-Arg-Ala
kcat: 0.03-0.55 s-1 for 2-aminobenzoyl-Glu-Gly-Phe-Ser-Pro-Phe(NO2)-Arg-Ala; 1.7 s-1 for 2-aminobenzoyl-Glu-Phe-Ser-Pro-Phe(NO2)-Arg-Ala; 1.82 s-1 for 2-aminobenzoyl-Gly-Glu-Ser-Pro-Phe(NO2)-Arg-Ala; 2.4 s-1 for 2-aminobenzoyl-Gly-Phe-Glu-Pro-Phe(NO2)-Arg-Ala; 2.94 s-1 for 2-aminobenzoyl-Gly-Glu-Ser-Pro-Phe(NO2)-Arg-Ala; 3.2 s-1 for 2-aminobenzoyl-Gly-Phe-Arg-Pro-Phe(NO2)-Arg-Ala; 7.22 s-1 for 2-aminobenzoyl-Glu-Gly-Phe-Ser-Pro-Phe(NO2)-Arg-Ala
Source tissue: brain
Variants: R252S (specificity rate constant for 2-aminobenzoyl-Gly-Glu-Ser-Pro-Phe(NO2)-Arg-Ala is 39% of the wild-type value, for 2-aminobenzoyl-Glu-Phe-Ser-Pro-Phe(NO2)-Arg-Ala nearly identical to wild-type value, for 2-aminobenzoyl-Glu-Gly-Phe-Ser-Pro-Phe(NO2)-Arg-Ala 52% of wild-type value, for benzyloxycarbonyl-Gly-Pro-beta-naphthylamide 78% of the wild-type value)
pH optimum: 6.6 (2-aminobenzoyl-Glu-Gly-Phe-Ser-Pro-Phe(NO2)-Arg-Ala); 7 (2-aminobenzoyl-Gly-Glu-Ser-Pro-Phe(NO2)-Arg-Ala); 7.9 (2-aminobenzoyl-Glu-Phe-Ser-Pro-Phe(NO2)-Arg-Ala); 7.9 (2-aminobenzoyl-Gly-Phe-Glu-Pro-Phe(NO2)-Arg-Ala); 8.5 (above, 2-aminobenzoyl-Gly-Phe-Arg-Pro-Phe(NO2)-Arg-Ala)
Crystal structure: peptides 2-aminobenzoyl-Gly-Phe-Arg-Pro-Phe(NO2)-Arg-Ala, 2-aminobenzoyl-Gly-Phe-Glu-Pro-Phe(NO2)-Arg-Ala or 2-aminobenzoyl-Glu-Phe-Ser-Pro-Phe(NO2)-Arg-Ala with prolyl oligopeptidase

Wallen, E.A.; Christiaans, J.A.; Forsberg, M.M.; Venalainen, J.I.; Mannisto, P.T.; Gynther, J. Dicarboxylic acid bis(L-prolyl-pyrrolidine) amides as prolyl oligopeptidase inhibitors (2002), J. Med. Chem., 45, 4581-4584.
Organisms: Sus scrofa
Substrates and products: succinyl-Gly-Pro-4-methylcoumaryl-7-amide + H2O -> succinyl-Gly-Pro + 7-amino-4-methylcoumarin
Inhibitors (-): 3,3-dimethyl glutaric acid bis(L-prolyl-pyrrolidine) amide (IC50: 13 nM); adipic acid bis(L-prolyl-pyrrolidine) amide (IC50: 68 nM); benzoyl-L-Pro-pyrrolidine (IC50: 66 nM); benzyloxycarbonyl-Pro-L-prolinal (IC50: 0.33 nM); glutaric acid bis(L-prolyl-pyrrolidine) amide (IC50: 48 nM); isophthalic acid bis(L-prolyl-pyrrolidine) amide (IC50: 26 nM); isophthalic acid L-prolyl-2(S)-(hydroxyacetyl)pyrrolidine L-prolyl-pyrrolidine amide (0.00039 nM); isophthalic acid L-prolyl-2(S)-cyanopyrrolidine L-prolyl-pyrrolidine amide (IC50: 1.5 nM); isophthalic acid L-prolyl-pyrrolidine L-prolyl-L-prolinal amide (IC50: 1.3 nM); phthalic acid bis(L-prolyl-pyrrolidine) amide (IC50: 0.021 mM); SUAM-1221 (IC50: 2.2 nM); succinic acid bis(L-prolyl-pyrrolidine) amide (IC50: 77 nM); terephthalic acid bis(L-prolyl-pyrrolidine) amide (IC50: 81 nM)
IC50: 0.00000033 mM for benzyloxycarbonyl-Pro-L-prolinal (IC50: 0.33 nM); 0.0000013 mM for isophthalic acid L-prolyl-pyrrolidine L-prolyl-L-prolinal amide (IC50: 1.3 nM); 0.0000015 mM for isophthalic acid L-prolyl-2(S)-cyanopyrrolidine L-prolyl-pyrrolidine amide (IC50: 1.5 nM); 0.0000022 mM for SUAM-1221 (IC50: 2.2 nM); 0.000013 mM for 3,3-dimethyl glutaric acid bis(L-prolyl-pyrrolidine) amide (IC50: 13 nM); 0.000026 mM for isophthalic acid bis(L-prolyl-pyrrolidine) amide (IC50: 26 nM); 0.000048 mM for glutaric acid bis(L-prolyl-pyrrolidine) amide (IC50: 48 nM); 0.000066 mM for benzoyl-L-Pro-pyrrolidine (IC50: 66 nM); 0.000068 mM for adipic acid bis(L-prolyl-pyrrolidine) amide (IC50: 68 nM); 0.000077 mM for succinic acid bis(L-prolyl-pyrrolidine) amide (IC50: 77 nM); 0.000081 mM for terephthalic acid bis(L-prolyl-pyrrolidine) amide (IC50: 81 nM); 0.021 mM for phthalic acid bis(L-prolyl-pyrrolidine) amide (IC50: 0.021 mM)
Source tissue: brain

Wallen, E.A.; Christiaans, J.A.; Jarho, E.M.; Forsberg, M.M.; Venalainen, J.I.; Mannisto, P.T.; Gynther, J. New prolyl oligopeptidase inhibitors developed from dicarboxylic acid bis(l-prolyl-pyrrolidine) amides (2003), J. Med. Chem., 46, 4543-4551.
Organisms: Pyrococcus furiosus, Sus scrofa
Substrates and products: Ala-Pro-p-nitroanilide + H2O -> Ala-Pro + p-nitroaniline [Pyrococcus furiosus]; Arg-Pro-p-nitroanilide + H2O -> Arg-Pro + p-nitroaniline [Pyrococcus furiosus]; Asp-Pro-p-nitroanilide + H2O -> Asp-Pro + p-nitroaniline [Pyrococcus furiosus]; benzyloxycarbonyl-Ala-Ala-p-nitroanilide + H2O -> benzyloxycarbonyl-Ala-Ala + p-nitroaniline [Pyrococcus furiosus]; benzyloxycarbonyl-Ala-Pro-p-nitroanilide + H2O -> benzyloxycarbonyl-Ala-Pro + p-nitroaniline [Pyrococcus furiosus]; benzyloxycarbonyl-Gly-Pro-p-nitroanilide + H2O -> benzyloxycarbonyl-Gly-Pro + p-nitroaniline [Pyrococcus furiosus]; Gly-Pro-p-nitroanilide + H2O -> Gly-Pro + p-nitroaniline [Pyrococcus furiosus]; succinyl-Gly-Pro-4-methylcoumaryl-7-amide + H2O -> succinyl-Gly-Pro + 7-amino-4-methylcoumarin [Sus scrofa]
Inhibitors (-): isophthalic acid (L-proline methyl ester) L-prolyl-pyrrolidine amide (IC50: 54 nM) [Sus scrofa]; isophthalic acid 2(S)-(cyclopentanecarbonyl)pyrrolidine (L-proline methyl ester) amide (IC50: 640 nM) [Sus scrofa]; isophthalic acid 2(S)-(cyclopentanecarbonyl)pyrrolidine L-prolyl-2(S)-(hydroxyacetyl)pyrrolidine amide (IC50: 0.61 nM, log P: 0.2, the log P value is a first prediction of the blood-brain barrier penetrability) [Sus scrofa]; isophthalic acid 2(S)-(cyclopentylcarbonyl)pyrrolidine L-prolyl-pyrrolidine amide (IC50: 14 nM, log P: 1.1, the log P value is a first prediction of the blood-brain barrier penetrability) [Sus scrofa]; isophthalic acid 2(S)-(cylcohexanecarbonyl)pyrrolidine L-prolyl-2(S)-cynaopyrrolidine amide (IC50: 0.72 nM) [Sus scrofa]; isophthalic acid 2(S)-(cylcopentanecarbonyl)pyrrolidine L-prolyl-2(S)-cynaopyrrolidine amide (IC50: 1.1 nM, log P: 0.8, the log P value is a first prediction of the blood-brain barrier penetrability) [Sus scrofa]; isophthalic acid 2(S)-acetylpyrrolidine L-prolyl-2(S)-(hydroxyacetyl)pyrrolidine amide (IC50: 1.2 nM) [Sus scrofa]; isophthalic acid 2(S)-acetylpyrrolidine L-prolyl-2(S)-cynaopyrrolidine amide (IC50: 4.2 nM, log P: -0.6, the log P value is a first prediction of the blood-brain barrier penetrability) [Sus scrofa]; isophthalic acid 2(S)-acetylpyrrolidine L-prolyl-pyrrolidine amide (IC50: 65 nM) [Sus scrofa]; isophthalic acid 2(S)-benzoylpyrrolidine L-prolyl-2(S)-cynaopyrrolidine amide (IC50: 1.3 nM, log P: 1.1, the log P value is a first prediction of the blood-brain barrier penetrability) [Sus scrofa]; isophthalic acid 2(S)-benzoylpyrrolidine L-prolyl-pyrrolidine amide (IC50: 18 nM) [Sus scrofa]; isophthalic acid 2(S)-isobutanoylpyrrolidine L-prolyl-2(S)-cynaopyrrolidine amide (IC50: 1.6 nM, log P: 0.3, the log P value is a first prediction of the blood-brain barrier penetrability) [Sus scrofa]; isophthalic acid bis(L-prolyl-pyrrolidine) amide (IC50: 26 nM, log O = -0.2, the log P value is a first prediction of the blood-brain barrier penetrability) [Sus scrofa]; isophthalic acid bis-2(S)-(cyclopentanecarbonyl)pyrrolidine amide (IC50: 78 nM, log P: 2.7, the log P value is a first prediction of the blood-brain barrier penetrability) [Sus scrofa]; isophthalic acid bis-2(S)-acetylpyrrolidine amide (54% inhibition at 0.1 nM) [Sus scrofa]; isophthalic acid L-prolyl-2(S)-(hydroxyacetyl)pyrrolidine L-prolyl-pyrrolidine amide (IC50: 0.39 nM) [Sus scrofa]; isophthalic acid L-prolyl-2(S)-cyanopyrrolidine L-prolyl-pyrrolidine amide (IC50: 1.5 nM) [Sus scrofa]; isophthalic acid L-prolyl-pyrrolidine L-prolyl-L-prolinal amide (IC50: 1.3 nM) [Sus scrofa]; isophthalic acid L-prolylbenzylamine L-prolyl-pyrrolidine amide (IC50: 31 nM) [Sus scrofa]
IC50: 0.00000039 mM for isophthalic acid L-prolyl-2(S)-(hydroxyacetyl)pyrrolidine L-prolyl-pyrrolidine amide (IC50: 0.39 nM) [Sus scrofa]; 0.00000061 mM for isophthalic acid 2(S)-(cyclopentanecarbonyl)pyrrolidine L-prolyl-2(S)-(hydroxyacetyl)pyrrolidine amide (IC50: 0.61 nM, log P: 0.2, the log P value is a first prediction of the blood-brain barrier penetrability) [Sus scrofa]; 0.00000072 mM for isophthalic acid 2(S)-(cylcohexanecarbonyl)pyrrolidine L-prolyl-2(S)-cynaopyrrolidine amide (IC50: 0.72 nM) [Sus scrofa]; 0.0000011 mM for isophthalic acid 2(S)-(cylcopentanecarbonyl)pyrrolidine L-prolyl-2(S)-cynaopyrrolidine amide (IC50: 1.1 nM, log P: 0.8, the log P value is a first prediction of the blood-brain barrier penetrability) [Sus scrofa]; 0.0000012 mM for isophthalic acid 2(S)-acetylpyrrolidine L-prolyl-2(S)-(hydroxyacetyl)pyrrolidine amide (IC50: 1.2 nM) [Sus scrofa]; 0.0000013 mM for isophthalic acid L-prolyl-pyrrolidine L-prolyl-L-prolinal amide (IC50: 1.3 nM) [Sus scrofa]; 0.0000013 mM for isophthalic acid 2(S)-benzoylpyrrolidine L-prolyl-2(S)-cynaopyrrolidine amide (IC50: 1.3 nM, log P: 1.1, the log P value is a first prediction of the blood-brain barrier penetrability) [Sus scrofa]; 0.0000015 mM for isophthalic acid L-prolyl-2(S)-cyanopyrrolidine L-prolyl-pyrrolidine amide (IC50: 1.5 nM) [Sus scrofa]; 0.0000016 mM for isophthalic acid 2(S)-isobutanoylpyrrolidine L-prolyl-2(S)-cynaopyrrolidine amide (IC50: 1.6 nM, log P: 0.3, the log P value is a first prediction of the blood-brain barrier penetrability) [Sus scrofa]; 0.0000042 mM for isophthalic acid 2(S)-acetylpyrrolidine L-prolyl-2(S)-cynaopyrrolidine amide (IC50: 4.2 nM, log P: -0.6, the log P value is a first prediction of the blood-brain barrier penetrability) [Sus scrofa]; 0.000014 mM for isophthalic acid 2(S)-(cyclopentylcarbonyl)pyrrolidine L-prolyl-pyrrolidine amide (IC50: 14 nM, log P: 1.1, the log P value is a first prediction of the blood-brain barrier penetrability) [Sus scrofa]; 0.000018 mM for isophthalic acid 2(S)-benzoylpyrrolidine L-prolyl-pyrrolidine amide (IC50: 18 nM) [Sus scrofa]; 0.000026 mM for isophthalic acid bis(L-prolyl-pyrrolidine) amide (IC50: 26 nM, log O = -0.2, the log P value is a first prediction of the blood-brain barrier penetrability) [Sus scrofa]; 0.000031 mM for isophthalic acid L-prolylbenzylamine L-prolyl-pyrrolidine amide (IC50: 31 nM) [Sus scrofa]; 0.000054 mM for isophthalic acid (L-proline methyl ester) L-prolyl-pyrrolidine amide (IC50: 54 nM) [Sus scrofa]; 0.000065 mM for isophthalic acid 2(S)-acetylpyrrolidine L-prolyl-pyrrolidine amide (IC50: 65 nM) [Sus scrofa]; 0.000078 mM for isophthalic acid bis-2(S)-(cyclopentanecarbonyl)pyrrolidine amide (IC50: 78 nM, log P: 2.7, the log P value is a first prediction of the blood-brain barrier penetrability) [Sus scrofa]; 0.00064 mM for isophthalic acid 2(S)-(cyclopentanecarbonyl)pyrrolidine (L-proline methyl ester) amide (IC50: 640 nM) [Sus scrofa]
KM: 0.0194 mM for Ala-Pro-p-nitroanilide (pH 7.5, 85°C) [Pyrococcus furiosus]; 0.0207 mM for Gly-Pro-p-nitroanilide (pH 7.5, 85°C) [Pyrococcus furiosus]; 0.0229 mM for Arg-Pro-p-nitroanilide (pH 7.5, 85°C) [Pyrococcus furiosus]; 0.04 mM for Asp-Pro-p-nitroanilide (pH 7.5, 85°C) [Pyrococcus furiosus]; 0.043 mM for benzyloxycarbonyl-Ala-Ala-p-nitroanilide (pH 7.5, 85°C) [Pyrococcus furiosus]; 0.0437 mM for benzyloxycarbonyl-Ala-Pro-p-nitroanilide (pH 7.5, 85°C) [Pyrococcus furiosus]; 0.16 mM for benzyloxycarbonyl-Gly-Pro-p-nitroanilide (pH 7.5, 85°C) [Pyrococcus furiosus]
kcat: 0.03 s-1 for Arg-Pro-p-nitroanilide (pH 7.5, 85°C) [Pyrococcus furiosus]; 0.06 s-1 for Gly-Pro-p-nitroanilide (pH 7.5, 85°C) [Pyrococcus furiosus]; 0.073 s-1 for Asp-Pro-p-nitroanilide (pH 7.5, 85°C) [Pyrococcus furiosus]; 0.079 s-1 for Ala-Pro-p-nitroanilide (pH 7.5, 85°C) [Pyrococcus furiosus]; 2.5 s-1 for benzyloxycarbonyl-Ala-Ala-p-nitroanilide (pH 7.5, 85°C) [Pyrococcus furiosus]; 16.9 s-1 for benzyloxycarbonyl-Gly-Pro-p-nitroanilide (pH 7.5, 85°C) [Pyrococcus furiosus]; 17.9 s-1 for benzyloxycarbonyl-Ala-Pro-p-nitroanilide (pH 7.5, 85°C) [Pyrococcus furiosus]
Source tissue: brain [Sus scrofa]
Names used: POP [Pyrococcus furiosus]

Fruitier-Arnaudin, I.; Cohen, M.; Coitoux, C.; Piot, J.M. In vitro metabolism of LVV-Hemorphin-7 by renal cytosol and purified prolyl endopeptidase (2003), Peptides, 24, 1201-1206.
Organisms: Elizabethkingia meningoseptica
Natural substrates and products: LVVYPWTQRF + H2O -> LVVYP + WTQRF (prolyl endopeptidase activity could be the first step of the degradation of LVV-hemorphin-7)
Substrates and products: LVVYPWTQRF + H2O -> LVVYP + WTQRF
Inhibitors (-): benzyloxycarbonyl-Pro-Pro-OH
Names used: PEP

Irazusta, J.; Silveira, P.F.; Gil, J.; Varona, A.; Casis, L. Effects of hydrosaline treatments on prolyl endopeptidase activity in rat tissues (2001), Regul. Pept., 101, 141-147.
Organisms: Rattus norvegicus
Natural substrates and products: tissue-dependent peptide hydrolysis evoked by prolyl endopeptidase activity is involved in the water-electrolyte homeostasis
Substrates and products: benzyloxycarbonyl-Gly-Pro-2-naphthylamide + H2O -> benzyloxycarbonyl-Gly-Pro + 2-naphthylamine
Source tissue: adrenal gland; brain (cortex); heart; hippocampus; hypothalamus; kidney (medulla and cortex); lung; pituitary gland; thalamus

Besedin, D.V.; Rudenskaya, G.N. Proline-specific endopeptidases (2003), Russ. J. Bioorg. Chem., 29, 1-17.
Organisms: Agaricus bisporus, Ascidia sp., Bos taurus, Cavia porcellus, Clupea pallasii, Elizabethkingia meningoseptica, Gallus gallus, Homo sapiens, Lactifluus hygrophoroides, Lyophyllum cinerascens, Mus musculus, Oryctolagus cuniculus, Ovis aries, Rattus norvegicus, Russula lepida, Sus scrofa, Xanthomonas sp., Novosphingobium capsulatum
Protein: IFO 12533 [Novosphingobium capsulatum]
Substrates and products: Ala-Gly-Pro-beta-naphthylamide + H2O -> Ala-Gly-Pro + 2-naphthylamine [Lyophyllum cinerascens]; angiotensin I + H2O -> ? [Elizabethkingia meningoseptica]; benzyloxycarbonyl-Ala-Ala-beta-naphthylamide + H2O -> benzyloxycarbonyl-Ala-Ala + beta-naphthylamine [Elizabethkingia meningoseptica]; benzyloxycarbonyl-Ala-Ala-p-nitrophenol + H2O -> benzyloxycarbonyl-Ala-Ala + p-nitrophenol [Elizabethkingia meningoseptica]; benzyloxycarbonyl-Ala-Gly-Pro-beta-naphthylamide + H2O -> benzyloxycarbonyl-Ala-Gly-Pro + beta-naphthylamine [Elizabethkingia meningoseptica, Lyophyllum cinerascens]; benzyloxycarbonyl-Ala-Gly-Pro-p-nitrophenol + H2O -> benzyloxycarbonyl-Ala-Gly-Pro + p-nitrophenol (enzyme from kidney) [Ovis aries]; benzyloxycarbonyl-Ala-Pro-beta-naphthylamide + H2O -> benzyloxycarbonyl-Ala-Pro + beta-naphthylamine [Elizabethkingia meningoseptica]; benzyloxycarbonyl-Ala-Pro-p-nitroanilide + H2O -> benzyloxycarbonyl-Ala-Pro + p-nitroaniline [Lyophyllum cinerascens]; benzyloxycarbonyl-Ala-Pro-p-nitrophenol + H2O -> benzyloxycarbonyl-Ala-Pro + p-nitrophenol (enzyme from kidney) [Ovis aries]; benzyloxycarbonyl-D-Ala-Gly-Pro-beta-naphthylamide + H2O -> benzyloxycarbonyl-D-Ala-Gly-Pro + beta-naphthylamine [Elizabethkingia meningoseptica, Lyophyllum cinerascens]; benzyloxycarbonyl-D-Ala-Gly-Pro-p-nitrophenol + H2O -> benzyloxycarbonyl-D-Ala-Gly-Pro + p-nitrophenol (enzyme from kidney) [Ovis aries]; benzyloxycarbonyl-D-Ala-Pro-beta-naphthylamide + H2O -> benzyloxycarbonyl-D-Ala-Pro + beta-naphthylamine [Elizabethkingia meningoseptica]; benzyloxycarbonyl-Gly-Gly-Pro-p-nitrophenol + H2O -> benzyloxycarbonyl-Gly-Gly-Pro + p-nitrophenol [Elizabethkingia meningoseptica]; benzyloxycarbonyl-Gly-Gly-Pro-p-nitrophenol + H2O -> benzyloxycarbonyl-Gly-Gly-Pro + p-nitrophenol (enzyme from kidney) [Ovis aries]; benzyloxycarbonyl-Gly-Pro-4-methylcoumaryl-7-amide + H2O -> benzyloxycarbonyl-Gly-Pro + 7-amino-4-methylcoumarin [Elizabethkingia meningoseptica, Lyophyllum cinerascens]; benzyloxycarbonyl-Gly-Pro-Ala + H2O -> benzyloxycarbonyl-Gly-Pro + Ala [Elizabethkingia meningoseptica, Lyophyllum cinerascens]; benzyloxycarbonyl-Gly-Pro-Ala + H2O -> benzyloxycarbonyl-Gly-Pro + Ala (enzyme from kidney) [Ovis aries]; benzyloxycarbonyl-Gly-Pro-beta-naphthylamide + H2O -> benzyloxycarbonyl-Gly-Pro + beta-naphthylamine [Agaricus bisporus, Elizabethkingia meningoseptica, Lyophyllum cinerascens]; benzyloxycarbonyl-Gly-Pro-D-Ala + H2O -> benzyloxycarbonyl-Gly-Pro + D-Ala (enzyme from kidney) [Ovis aries]; benzyloxycarbonyl-Gly-Pro-D-Leu + H2O -> benzyloxycarbonyl-Gly-Pro + D-Leu (enzyme from kidney) [Ovis aries]; benzyloxycarbonyl-Gly-Pro-Leu + H2O -> benzyloxycarbonyl-Gly-Pro + Leu [Elizabethkingia meningoseptica, Lyophyllum cinerascens]; benzyloxycarbonyl-Gly-Pro-Leu + H2O -> benzyloxycarbonyl-Gly-Pro + Leu (enzyme from kidney) [Ovis aries]; benzyloxycarbonyl-Gly-Pro-Leu-Ala + H2O -> benzyloxycarbonyl-Gly-Pro + Leu-Ala [Elizabethkingia meningoseptica, Lyophyllum cinerascens]; benzyloxycarbonyl-Gly-Pro-Leu-Ala + H2O -> benzyloxycarbonyl-Gly-Pro + Leu-Ala (enzyme from kidney) [Ovis aries]; benzyloxycarbonyl-Gly-Pro-Leu-D-Ala + H2O -> benzyloxycarbonyl-Gly-Pro + Leu-D-Ala [Elizabethkingia meningoseptica, Lyophyllum cinerascens]; benzyloxycarbonyl-Gly-Pro-Leu-D-Ala + H2O -> benzyloxycarbonyl-Gly-Pro + Leu-D-Ala (enzyme from kidney) [Ovis aries]; benzyloxycarbonyl-Gly-Pro-Leu-Gly + H2O -> benzyloxycarbonyl-Gly-Pro + Leu-Gly [Elizabethkingia meningoseptica, Lyophyllum cinerascens]; benzyloxycarbonyl-Gly-Pro-Leu-Gly + H2O -> benzyloxycarbonyl-Gly-Pro + Leu-Gly (enzyme from kidney) [Ovis aries]; benzyloxycarbonyl-Gly-Pro-Leu-Gly-Ala + H2O -> benzyloxycarbonyl-Gly-Pro + Leu-Gly-Ala [Elizabethkingia meningoseptica]; benzyloxycarbonyl-Gly-Pro-Leu-Gly-Ala + H2O -> benzyloxycarbonyl-Gly-Pro + Leu-Gly-Ala (enzyme from kidney) [Ovis aries]; benzyloxycarbonyl-Gly-Pro-Leu-Gly-D-Ala + H2O -> benzyloxycarbonyl-Gly-Pro + Leu-Gly-D-Ala (enzyme from kidney) [Ovis aries]
Substrates and products: benzyloxycarbonyl-Gly-Pro-Leu-Gly-Gly + H2O -> benzyloxycarbonyl-Gly-Pro + Leu-Gly-Gly [Elizabethkingia meningoseptica]; benzyloxycarbonyl-Gly-Pro-Leu-Gly-Gly + H2O -> benzyloxycarbonyl-Gly-Pro + Leu-Gly-Gly (enzyme from kidney) [Ovis aries]; Benzyloxycarbonyl-Gly-Pro-Leu-Gly-Pro + H2O -> Benzyloxycarbonyl-Gly-Pro + Leu-Gly-Pro [Lyophyllum cinerascens]; Benzyloxycarbonyl-Gly-Pro-Leu-Gly-Pro + H2O -> Benzyloxycarbonyl-Gly-Pro + Leu-Gly-Pro (enzyme from kidney) [Ovis aries]; benzyloxycarbonyl-Gly-Pro-p-nitroanilide + H2O -> benzyloxycarbonyl-Gly-Pro + p-nitroaniline [Lyophyllum cinerascens]; benzyloxycarbonyl-Gly-Pro-p-nitrophenol + H2O -> benzyloxycarbonyl-Gly-Pro + p-nitrophenol [Elizabethkingia meningoseptica]; benzyloxycarbonyl-Gly-Pro-p-nitrophenol + H2O -> benzyloxycarbonyl-Gly-Pro + p-nitrophenol (enzyme from kidney) [Ovis aries]; benzyloxycarbonyl-Gly-Pro-Phe + H2O -> benzyloxycarbonyl-Gly-Pro + Phe [Elizabethkingia meningoseptica, Lyophyllum cinerascens]; benzyloxycarbonyl-Gly-Pro-Phe + H2O -> benzyloxycarbonyl-Gly-Pro + Phe (enzyme from kidney) [Ovis aries]; benzyloxycarbonyl-Pro-p-nitrophenol + H2O -> benzyloxycarbonyl-Pro + p-nitrophenol (enzyme from kidney) [Ovis aries]; insulin + H2O -> ? [Elizabethkingia meningoseptica]; no hydrolysis of benzyloxycarbonyl-D-Pro-p-nitrophenol, negligibly small hydrolysis rate with benzyloxycarbonyl-D-Ala-Pro-p-nitrophenol [Ovis aries]; no hydrolysis of Pro-beta-naphthylamide, benzyloxycarbonyl-Pro-beta-naphthylamide, benzyloxycarbonyl-Ala-p-nitrophenol, Gly-Prp-beta-naphthylamide, Ala-Ala-beta-naphthylamide, benzyloxycarbonyl-Gly-Pro-D-Ala [Elizabethkingia meningoseptica]; no hydrolysis of Pro-beta-naphthylamide, benzyloxycarbonyl-Pro-beta-naphthylamide, Gly-Pro-beta-naphthylamide, benzyloxycarbonyl-Gly-D-Pro-p-nitroanilide, benzyloxycarbonyl-D-Ala-Pro-beta-naphthylamide and benzyloxycarbonyl-Gly-Pro-D-Ala [Lyophyllum cinerascens]; specifically hydrolyzes Pro-Xaa bonds, exerts a low specificity towards residues in position P1', except for Glu and P2 and does not cleave the proline bonds in long substrates such as ribonuclease [Xanthomonas sp.]; neurotensin + H2O -> ? [Elizabethkingia meningoseptica]; oxytocin + H2O -> ? [Elizabethkingia meningoseptica]; thyroliberin + H2O -> ? [Elizabethkingia meningoseptica]; tuftsin + H2O -> ? [Elizabethkingia meningoseptica]; Vasopressin + H2O -> ? [Elizabethkingia meningoseptica]
Activators (+): thiol reagents (activate) [Oryctolagus cuniculus]
Inhibitors (-): 1,10-phenanthroline [Lyophyllum cinerascens]; 3,4-dichloroisocoumarin (enzyme from lymphocyte) [Homo sapiens]; 5,5'-dithio-bis(2-nitrobenzoic acid) (enzyme from brain) [Bos taurus]; alpha-ketobenzothiazol (enzyme from serum) [Bos taurus]; bacitracin [Cavia porcellus]; benzyloxycarbonyl-Gly-Gly-Pro-CH2Cl (enzyme from kidney) [Ovis aries]; benzyloxycarbonyl-Gly-Pro-CH2Cl [Agaricus bisporus, Ascidia sp., Bos taurus, Lyophyllum cinerascens]; benzyloxycarbonyl-Gly-Pro-CH2Cl (enzyme from kidney and brain) [Ovis aries]; benzyloxycarbonyl-Pro-prolinal [Agaricus bisporus, Homo sapiens, Lyophyllum cinerascens]; benzyloxycarbonyl-Pro-pyrrolidine [Agaricus bisporus]; benzyloxycarbonyl-Pro-thiazolidine [Agaricus bisporus]; benzyloxycarbonyl-thioprolylthiazolidine [Agaricus bisporus]; benzyloxycarbonyl-thioprolylthioprolinal (enzyme from lymphocyte) [Homo sapiens]; Cd2+ (enzyme from lymphocyte) [Homo sapiens]; Co2+ (enzyme from lymphocyte) [Homo sapiens]; Cu2+ (enzyme from lymphocyte) [Homo sapiens]; Cu2+ (enzyme from brain) [Ovis aries]; Cu2+ (enzyme from skin) [Rattus norvegicus]; diethyl dicarbonate (enzyme from brain) [Sus scrofa]; diisopropyl fluorophosphate [Agaricus bisporus, Ascidia sp., Clupea pallasii, Elizabethkingia meningoseptica, Lyophyllum cinerascens, Mus musculus, Novosphingobium capsulatum, Xanthomonas sp.]; diisopropyl fluorophosphate (enzyme from hypophysis, eye-lens and brain) [Bos taurus]; diisopropyl fluorophosphate (enzyme from brain, lymphocyte and serum) [Homo sapiens]; diisopropyl fluorophosphate (enzyme from kidney and brain) [Ovis aries]; diisopropyl fluorophosphate (enzyme from brain and skin) [Rattus norvegicus]; diisopropyl fluorophosphate (enzyme from brain and muscle) [Sus scrofa]; E-64 [Lyophyllum cinerascens]; EDTA [Lyophyllum cinerascens]; Hg2+ (enzyme from hypophysis and brain) [Bos taurus]; Hg2+ (enzyme from lymphocyte) [Homo sapiens]; Hg2+ [Lyophyllum cinerascens]; Hg2+ (enzyme from brain) [Ovis aries]; iodoacetamide (enzyme from brain) [Bos taurus, Rattus norvegicus]; iodoacetamide (enzyme from kidney) [Ovis aries]; iodoacetate [Lyophyllum cinerascens]; iodoacetate (enzyme from brain) [Rattus norvegicus]; Mn2+ [Gallus gallus]; no effect by SH-reagents and metal chelators [Novosphingobium capsulatum]; NEM (enzyme from hypophysis and eye-lens) [Bos taurus]; NEM (enzyme from brain and skin) [Rattus norvegicus]; PCMB [Agaricus bisporus, Lyophyllum cinerascens]; PCMB (enzyme from brain) [Bos taurus, Sus scrofa]; PCMB (enzyme from lymphocyte) [Homo sapiens]; PCMB (enzyme from kidney and brain) [Ovis aries]; PCMB (enzyme from brain and skin) [Rattus norvegicus]; PCMBS (enzyme from kidney) [Ovis aries]; PMSF [Ascidia sp., Lyophyllum cinerascens]; PMSF (enzyme from lymphocyte) [Homo sapiens]; PMSF (enzyme from brain and partly enzyme from skin) [Rattus norvegicus]; tosyllysylchloromethane (enzyme from brain) [Rattus norvegicus]; tosylphenylalanylchloromethane (enzyme from brain, partly) [Rattus norvegicus]; Zn2+ (partly) [Gallus gallus]; Zn2+ (enzyme from lymphocyte) [Homo sapiens]; Zn2+ (enzyme from skin) [Rattus norvegicus]
KM: 0.01 mM for benzyloxycarbonyl-Ala-Pro-p-nitroanilide [Lyophyllum cinerascens]; 0.02 mM for benzyloxycarbonyl-Gly-Pro-beta-naphthylamide [Lyophyllum cinerascens]; 0.02 mM for benzyloxycarbonyl-Gly-Pro-4-methylcoumaryl-7-amide [Lyophyllum cinerascens]; 0.025 mM for benzyloxycarbonyl-Gly-Pro-4-methylcoumaryl-7-amide [Elizabethkingia meningoseptica]; 0.06 mM for Benzyloxycarbonyl-Gly-Pro-Leu-Gly (enzyme from kidney) [Ovis aries]; 0.07 mM for benzyloxycarbonyl-Gly-Pro-p-nitrophenol (enzyme from kidney) [Ovis aries]; 0.07 mM for benzyloxycarbonyl-Ala-Pro-p-nitrophenol (enzyme from kidney) [Ovis aries]; 0.08 mM for benzyloxycarbonyl-Ala-Pro-beta-naphthylamide [Elizabethkingia meningoseptica]; 0.08 mM for Benzyloxycarbonyl-Gly-Pro-Ala (enzyme from kidney) [Ovis aries]; 0.1 mM for Oxytocin [Elizabethkingia meningoseptica]; 0.12 mM for benzyloxycarbonyl-Gly-Pro-Leu-Ala (enzyme from kidney) [Ovis aries]; 0.125 mM for benzyloxycarbonyl-Gly-Pro-p-nitrophenol [Elizabethkingia meningoseptica]; 0.13 mM for Vasopressin [Elizabethkingia meningoseptica]; 0.13 mM for benzyloxycarbonyl-Gly-Pro-Leu-Gly-Gly (enzyme from kidney) [Ovis aries]; 0.133 mM for benzyloxycarbonyl-Gly-Gly-Pro-p-nitrophenol [Elizabethkingia meningoseptica]; 0.14 mM for benzyloxycarbonyl-Gly-Pro-beta-naphthylamide [Elizabethkingia meningoseptica]; 0.14 mM for benzyloxycarbonyl-D-Ala-Gly-Pro-beta-naphthylamide [Elizabethkingia meningoseptica]; 0.14 mM for benzyloxycarbonyl-Pro-p-nitrophenol (enzyme from kidney) [Ovis aries]; 0.14 mM for benzyloxycarbonyl-Gly-Pro-Leu-Gly-D-Ala (enzyme from kidney) [Ovis aries]; 0.16 mM for benzyloxycarbonyl-Ala-Ala-p-nitrophenol [Elizabethkingia meningoseptica]; 0.16 mM for Benzyloxycarbonyl-Gly-Pro-Phe (enzyme from kidney) [Ovis aries]; 0.17 mM for Benzyloxycarbonyl-Gly-Pro-Leu (enzyme from kidney) [Ovis aries]; 0.18 mM for benzyloxycarbonyl-Gly-Pro-Leu-Gly-Ala (enzyme from kidney) [Ovis aries]; 0.2 mM for benzyloxycarbonyl-D-Ala-Pro-beta-naphthylamide [Elizabethkingia meningoseptica]; 0.22 mM for Benzyloxycarbonyl-Gly-Pro-Leu [Elizabethkingia meningoseptica]; 0.25 mM for benzyloxycarbonyl-Gly-Pro-D-Ala (enzyme from kidney) [Ovis aries]; 0.27 mM for benzyloxycarbonyl-Gly-Gly-Pro-p-nitrophenol (enzyme from kidney) [Ovis aries]; 0.29 mM for benzyloxycarbonyl-Ala-Gly-Pro-beta-naphthylamide [Elizabethkingia meningoseptica]; 0.31 mM for benzyloxycarbonyl-Ala-Gly-Pro-beta-naphthylamide [Lyophyllum cinerascens]; 0.32 mM for benzyloxycarbonyl-Gly-Pro-Leu-Ala [Elizabethkingia meningoseptica]; 0.32 mM for benzyloxycarbonyl-Gly-Pro-D-Leu (enzyme from kidney) [Ovis aries]; 0.35 mM for Ala-Gly-Pro-beta-naphthylamide [Lyophyllum cinerascens]; 0.37 mM for benzyloxycarbonyl-Gly-Pro-Leu-D-Ala (enzyme from kidney) [Ovis aries]; 0.38 mM for benzyloxycarbonyl-D-Ala-Gly-Pro-p-nitrophenol (enzyme from kidney) [Ovis aries]; 0.39 mM for Benzyloxycarbonyl-Gly-Pro-Ala [Elizabethkingia meningoseptica]; 0.4 mM for benzyloxycarbonyl-Gly-Pro-p-nitroanilide [Lyophyllum cinerascens]; 0.47 mM for Benzyloxycarbonyl-Gly-Pro-Leu-Gly [Elizabethkingia meningoseptica]; 0.58 mM for benzyloxycarbonyl-Ala-Ala-beta-naphthylamide [Elizabethkingia meningoseptica]; 0.68 mM for Benzyloxycarbonyl-Gly-Pro-Leu-Gly-Pro (enzyme from kidney) [Ovis aries]; 0.74 mM for Benzyloxycarbonyl-Gly-Pro-Phe [Elizabethkingia meningoseptica]; 1.02 mM for benzyloxycarbonyl-Ala-Gly-Pro-p-nitrophenol (enzyme from kidney) [Ovis aries]; 1.4 mM for benzyloxycarbonyl-Gly-Pro-Leu-Gly-Gly [Elizabethkingia meningoseptica]; 1.5 mM for benzyloxycarbonyl-Gly-Pro-Leu-D-Ala [Elizabethkingia meningoseptica]; 1.67 mM for benzyloxycarbonyl-D-Ala-Gly-Pro-beta-naphthylamide [Lyophyllum cinerascens]; 1.82 mM for benzyloxycarbonyl-Gly-Pro-Leu-Gly-Ala [Elizabethkingia meningoseptica]